# phosphatidyl-myo-inositol dimannoside synthase
EC 2.4.1.346
Class: Transferases > Glycosyltransferases > Hexosyltransferases
Systematic name: GDP-alpha-D-mannose:2-O-alpha-D-mannosyl-1-phosphatidyl-1D-myo-inositol 6-alpha-D-mannosyltransferase (configuration-retaining)
Also called: mannosyltransferase PimB; PimB; guanosine diphosphomannose-phosphatidyl-inositol alpha-mannosyltransferase (ambiguous)

Reaction:
* (1) GDP-alpha-D-mannose + 2-O-alpha-D-mannosyl-1-phosphatidyl-1D-myo-inositol = GDP + 2,6-di-O-alpha-D-mannosyl-1-phosphatidyl-1D-myo-inositol
* (2) GDP-alpha-D-mannose + 2-O-(6-O-acyl-alpha-D-mannosyl)-1-phosphatidyl-1D-myo-inositol = GDP + 2-O-(6-O-acyl-alpha-D-mannosyl)-6-O-alpha-D-mannosyl-1-phosphatidyl-1D-myo-inositol

Reactions in KEGG:
* GDP-mannose + 2-O-(alpha-D-Mannosyl)-1-phosphatidyl-1D-myo-inositol <=> GDP + 2,6-Di-O-alpha-D-mannosyl-1-phosphatidyl-1D-myo-inositol (R11703)
* GDP-D-mannose + Phosphatidyl-myo-inositol monomannoside <=> GDP + Phosphatidyl-myo-inositol dimannoside (R12040)
* GDP-mannose + 2-O-(6-O-Acyl-alpha-D-mannosyl)-1-phosphatidyl-1D-myo-inositol <=> GDP + 2-O-(6-O-Acyl-alpha-D-mannosyl)-6-O-alpha-D-mannosyl-1-phosphatidyl-1D-myo-inositol (R11704)
* GDP-D-mannose + Triacylated phosphatidyl-myo-inositol monomannoside <=> GDP + Triacylated phosphatidyl-myo-inositol dimannoside (R12041)

Substrates:
* GDP-alpha-D-mannose; 2-O-alpha-D-mannosyl-1-phosphatidyl-1D-myo-inositol; 2-O-(6-O-acyl-alpha-D-mannosyl)-1-phosphatidyl-1D-myo-inositol

Products:
* GDP; 2,6-di-O-alpha-D-mannosyl-1-phosphatidyl-1D-myo-inositol; 2-O-(6-O-acyl-alpha-D-mannosyl)-6-O-alpha-D-mannosyl-1-phosphatidyl-1D-myo-inositol

Pathways:
* Lipoarabinomannan (LAM) biosynthesis (map00571)
* Metabolic pathways (map01100)

Comment:
* Requires Mg2+. The enzyme, found in Corynebacteriales, is involved in the biosynthesis of phosphatidyl-myo-inositol mannosides (PIMs).

Orthologs:
* phosphatidyl-myo-inositol dimannoside synthase (pimB, K13668)

History:
* EC 2.4.1.346 created 2017

References:
* Guerin ME et al. New insights into the early steps of phosphatidylinositol mannoside biosynthesis in mycobacteria: PimB' is an essential enzyme of Mycobacterium smegmatis. J Biol Chem 284:25687-96 (2009) PMID:19638342
* Mishra AK et al. Characterization of the Corynebacterium glutamicum deltapimB' deltamgtA double deletion mutant and the role of Mycobacterium tuberculosis orthologues Rv2188c and Rv0557 in glycolipid biosynthesis. J Bacteriol 191:4465-72 (2009) PMID:19395496
* Batt SM et al. Acceptor substrate discrimination in phosphatidyl-myo-inositol mannoside synthesis: structural and mutational analysis of mannosyltransferase Corynebacterium glutamicum PimB'. J Biol Chem 285:37741-52 (2010) PMID:20843801
